EC 2.7.11.17: Ca2+/calmodulin-dependent protein kinase (BRENDA) (part 15 of 17)

Purification:
- 644fold from cytosol by ammonium sulfate fractionation, DEAE cellulose ion exchange chromatography, and gel filtration; Candida albicans [Dhillon 2003]
- ammonium sulfate precipitation, NiNTA resin column chromatography, Ni-HF affinity gel filtration, and Sephacryl S-200 gel filtration; Homo sapiens [Hoda 2016]
- anti-FLAG-Sepharose chromatography; Gallus gallus [Perez-Garcia 2008]
- from forebrain by ammonium sulfate fractionation, and calmodulin and phosphate affinity chromatography; Rattus norvegicus [Yamauchi 2005]
- heart or spleen: partial; Rattus norvegicus [Schulman 1985]
- insulin stimulated 1HIRc B-cells; Rattus norvegicus [Boulton 1991]
- native enzyme from chloronemal cells 44fold to near homogeneity by ammoinum sulfate fractionation, DEAE-cellulose ion exchange chromatography, and calmodulin-agarose affinity chromatography in presence of CaCl2; Funaria hygrometrica [D'Souza 2003]
- non-tagged recombinant enzyme from Escherichia coli by CaM affinity chromatography and gel filtration, or His-tagged recombinant enzyme by nickel affinity chromatography; Physarum polycephalum [Nakamura 2005]
- partial; Aplysia californica [Schulman 1985]
- partial: growth-factor stimulated 3Y1-cells; Rattus norvegicus [Hoshi 1989]
- partially by preparation of isolated innervated membranes of electrocytes; Electrophorus electricus [Valverde 2005]
- recombinant FLAG-tagged CaMKIV from 293A cells; Homo sapiens [Chow 2005]
- recombinant FLAG-tagged CaMKIV from 293A cells by immunoaffinity chromatography; Mus musculus [Anderson 2004]
- recombinant functionally active CAMKIV kinase domain; Homo sapiens [Naz 2016a]
- recombinant GST-tagged CaMKI from Escherichia coli by glutathione affinity chromatography; Rattus norvegicus [Uboha 2007]
- recombinant GST-tagged wild-type and mutant CaM-K1delta from Escherichia coli by glutathione affinity chromatography; Homo sapiens [Ishikawa 2003]
- recombinant MsCPK3 protein purified from E. coli; Medicago sativa [Davletova 2001]
- recombinant N-terminally His-tagged CPK-1 from Escherichia coli by nickel affinity and ion exchange chromatography, the His-tag is cleaved off; Arabidopsis thaliana [Christodoulou 2004]
- recombinant tagged wild-type enzymes from Escherichia coli strains by affinity chromatography, recombinant His-tagged mutant enzymes from Escherichia coli strain BL21 (DE3) by nickel affinity chromatography and gel filtration; Medicago truncatula [Miller 2013]
- Talon spin column chromatography and Superdex 75 gel filtration; Rattus norvegicus [Gangopadhyay 2008]

Application:
- medicine (Ca2+/calmodulin-dependent protein kinases may be involved in cancer, cardiac hypertrophy, heart failure, arrhythmia, cardiomyocyte apoptosis, the regulation of higher order neuronal functions such as memory, learning disorder, Angelman's syndrome, Parkinson's disease, Alzheimer's disease, delayed neuronal death, diabetes, and osteoporosis); Homo sapiens [Ishida 2008]
- medicine (CaM-kinases act as potential targets in cancer therapy, strategies, overview); Homo sapiens [Rodriguez-Mora 2005b]
- medicine (CaMKII activity is significantly increased in heart failure); Homo sapiens [Wang 2008b]
- medicine (CaMKII inhibition may be a promising therapeutic target for the treatment of arrhythmias and contractile dysfunction); Homo sapiens [Fischer 2013]
- medicine (CaMKII is an essential component of intracellular signaling pathways regulating chondrocyte maturation); Gallus gallus [Taschner 2008]
- medicine (CaMKII is associated with diabetes-induced renal and vascular dysfunction); Rattus norvegicus [Yousif 2008]
- medicine (CaMKIIcelta expression and activation state are increased in heart failure); Homo sapiens, Oryctolagus cuniculus [Bossuyt 2008]
- medicine (arrhythmia is favored by CamKII activation during acidosis); Rattus norvegicus [Said 2008]
- medicine (blocking CaMKII or CaMKII-mediated signaling may offer a novel therapeutic target for the treatment of neuropathic pain); Mus musculus [Luo 2008, Chen 2009]
- medicine (enzyme-dependent alterations in Na+ channel gating may cause arrhythmogenesis in many millions of people carrying the clinical diagnosis of heart failure); Rattus norvegicus [Ashpole 2012]

Names used:
- CLICK-III belongs to the CaMKI family; Homo sapiens, Mus musculus [Takemoto-Kimura 2003]
- cf. EC 2.7.11.26; Homo sapiens, Rattus norvegicus [Yamamoto 2005]
- presumably identical with EC 2.7.1.117; Gallus gallus [Ikebe 1990]
- the enzyme belongs to the family of CaM-kinases, overview; Mus musculus, Homo sapiens, Rattus norvegicus [Rodriguez-Mora 2005b]
- the enzyme belongs to the family of calmodulin-dependent kinases, cf. EC 2.7.11.18; Physarum polycephalum [Nakamura 2005]
- the enzyme is a member of the MAGUK family; Rattus norvegicus [Schuh 2003]
- ACMPK; Aspergillus nidulans [Kornstein 1992]
- alpha Ca2+/calmodulin-dependent protein kinase II (isoform alpha); Mammalia [Deguchi 2008]
- alpha-Ca2+/calmodulin-dependent protein kinase II; Mus musculus [Lo Iacono 2008]
- alpha-calcium/calmodulin-dependent protein kinase II; Rattus norvegicus [Houston 2008]
- alpha-CaMK-II; Rattus norvegicus [Houston 2008]
- alphaCa2+/CaM-dependent protein kinase II; Rattus norvegicus [Grant 2008]
- alphaCaMKI; Rattus norvegicus [Saneyoshi 2008]
- alphaCaMKII; Rattus norvegicus, Mus musculus [Hudmon 2005, von Hertzen 2005, Grant 2008, Lo Iacono 2008]
- beta Ca2+/calmodulin-dependent protein kinase II (isoform beta); Mammalia [Deguchi 2008]
- BnaCPK2; Brassica napus [Wang 2018]
- Ca/CaM-dependent kinase-1; Neurospora crassa [Kumar 2014]
- Ca2+-CaM-dependent protein kinase II; eukaryota [Hunter 1995]
- Ca2+/calmodulin-dependent kinase II; Mus musculus [von Hertzen 2005]
- Ca2+/calmodulin-dependent membrane-associated kinase; Rattus norvegicus [Schuh 2003]
- Ca2+/calmodulin-dependent protein kinase; Metarhizium anisopliae, Rattus norvegicus, Mus musculus, Homo sapiens [Boeckmann 2003, Means 1991, Ohmstede 1989, Ohmstede 1991, Ono 1989, Sun 1995, Wagner 2006, Monteiro 2008]
- Ca2+/calmodulin-dependent protein kinase 2; Xenopus laevis [Gentzel 2015]
- Ca2+/calmodulin-dependent protein kinase Ialpha; Homo sapiens [Monteiro 2008]
- Ca2+/calmodulin-dependent protein kinase Igamma; Rattus norvegicus [Nishimura 2003]
- Ca2+/calmodulin-dependent protein kinase II; Homo sapiens, Drosophila melanogaster, Rattus norvegicus, Mus musculus, Sus scrofa, Oryctolagus cuniculus, Electrophorus electricus, Gallus gallus, Laodelphax striatellus, Sogatella furcifera, Nilaparvata lugens [Rochlitz 2000, Tombes 1997, Wang 2000, Yamauchi 2005, Toscano 2005, Zhang 2004, Oh 2004, Valverde 2005, Yamagata 2004, Yamamoto 2005, BRENDA reference 666122, Hudmon 2005, Xu 2004, Calderilla-Barbosa 2006, Ishiguro 2006, Said 2008, Yousif 2008, Taschner 2008, Wang 2008b, Suzuki 2008, Luo 2008, Chen 2009, Fischer 2013, Magupalli 2013, Wang 2019]
- Ca2+/calmodulin-dependent protein kinase IIalpha; Homo sapiens, Rattus norvegicus [Suzuki 2008, Coultrap 2014]
- Ca2+/calmodulin-dependent protein kinase IIdelta; Homo sapiens, Oryctolagus cuniculus [Bossuyt 2008]
- Ca2+/calmodulin-dependent protein kinase IIgamma; Homo sapiens [Si 2008]
- Ca2+/calmodulin-dependent protein kinase IV; Danio rerio [Nimura 2010]
- Ca2+/calmodulin-dependent protein kinase kinase; Rattus norvegicus, Homo sapiens [Tokumitsu 1995, Kukimoto-Niino 2011]
- Ca2+/calmodulin-dependent protein kinase kinase 2; Homo sapiens [Gocher 2017]
- Ca2+/calmodulin-dependent protein kinase type IG; Rattus norvegicus [Nishimura 2003]
- Ca2+/calmodulin-stimulated protein kinase II; Rattus norvegicus [Perrino 2011]
- Ca2+/CaM kinase II gamma G2; Rattus norvegicus [Gangopadhyay 2008]
- Ca2+/CaM-dependent protein kinase; Gallus gallus [Perez-Garcia 2008]
- Ca2+/CaM-dependent protein kinase II; Cavia porcellus [Aiba 2010]
- Ca2+/CaM-dependent protein kinase IIalpha; Rattus norvegicus [Coultrap 2014]
- Ca2+/CaMK; Neurospora crassa [Kumar 2014]
- Ca2+/CaMPK; Candida albicans [Dhillon 2003]
- CAKI; Drosophila melanogaster [Martin 1996]
- calcium /calmodulin-dependent protein kinase II; Rattus norvegicus [Yavuz 2020]
- calcium- and calmodulin-dependent kinase Ialpha; Rattus norvegicus [Uboha 2007]
- calcium-calmodulin dependent protein kinase IV; Homo sapiens [Naz 2016b]
- calcium-calmodulin-dependent protein kinase II; Rattus norvegicus, Homo sapiens [Hoffman 2013]
- calcium-calmodulin-dependent protein kinase IV; Homo sapiens [Hoda 2016]
- calcium-dependent protein kinase; Arabidopsis thaliana [Christodoulou 2004]
- calcium-dependent protein kinase 2; Brassica napus [Wang 2018]
- calcium-independent calcium/calmodulin-dependent protein kinase II; Drosophila melanogaster [Mehren 2004]
- calcium/calmodulin dependent protein kinase II; Rattus norvegicus, Mus musculus [Fang 2005, Skibinska-Kijek 2008]
- calcium/calmodulin dependent protein kinase II-alpha; Mus musculus [Matsumoto 2008b]
- calcium/calmodulin-dependent kinase; Mus musculus, Neurospora crassa [Ang 2007, Kumar 2014]
- calcium/calmodulin-dependent kinase I; Homo sapiens [Rodriguez-Mora 2005a]
- calcium/calmodulin-dependent protein kinase; Aspergillus nidulans, Drosophila melanogaster, Mus musculus, Homo sapiens, Rattus norvegicus, Nicotiana tabacum, Parastagonospora nodorum, Medicago truncatula [Kornstein 1992, Dimitratos 1997, Martin 1996, Rodriguez-Mora 2005b, Ma 2004, Solomon 2006, Monteiro 2008, Medvedev 2014, Miller 2013]
- calcium/calmodulin-dependent protein kinase 1G; Homo sapiens, Mus musculus [Takemoto-Kimura 2003]
- calcium/calmodulin-dependent protein kinase 2; Homo sapiens [Rong 2019]
- calcium/calmodulin-dependent protein kinase I; Saccharomyces cerevisiae, Xenopus laevis, Rattus norvegicus [Ohya 1991, Pausch 1991, Saneyoshi 2003, Song 2004]
- calcium/calmodulin-dependent protein kinase Ialpha; Xenopus laevis [Saneyoshi 2003]

References:
[Boeckmann 2003] Boeckmann, B.; Bairoch, A.; Apweiler, R.; Blatter, M.C.; Estreicher, A.; Gasteiger, E.; Martin M.J.; Michoud, K.; O'Donovan, C.; Phan, I.; Pilbout, S.; Schneider, M. The SWISS-PROT protein knowledgebase and its supplement TrEMBL (2003), Nucleic Acids Res., 31, 365-370.
[Schulman 1985] Schulman, H.; Kuret, J.; Bennett Jefferson, A.; Nose, P.S.; Spitzer, K.H. Ca2+/calmodulin-dependent microtubule-associated protein 2 kinase: broad substrate specificity and multifunctional potential in diverse tissues (1985), Biochemistry, 24, 5320-5327.
[Boulton 1991] Boulton, T.G.; Gregory, J.S.; Cobb, M.H. Purification and properties of extracellular signal-regulated kinase 1, an insulin-stimulated microtubule-associated protein 2 kinase (1991), Biochemistry, 30, 278-286.
[Hoshi 1989] Hoshi, M.; Nishida, E.; Sakai, H. Characterization of a mitogen-activated, Ca2+-sensitive microtubule-associated protein-2 kinase (1989), Eur. J. Biochem., 184, 477-486.
[Hunter 1995] Hunter, T. Protein kinases and phosphatases: the yin and yang of protein phosphorylation and signaling (1995), Cell, 80, 225-236.
[Tokumitsu 1995] Tokumitsu, H.; Enslen, H.; Soderling, T.R. Characterization of a Ca2+/calmodulin-dependent protein kinase cascade. Molecular cloning and expression of calcium/calmodulin-dependent protein kinase kinase (1995), J. Biol. Chem., 270, 19320-19324.
[Means 1991] Means, A.R.; Cruzalegui, F.; LeMagueresse, B.; Needleman, D.S.; Slaughter, G.R.; Ono, T. A novel Ca2+/calmodulin-dependent protein kinase and a male germ cell-specific calmodulin-binding protein are derived from the same gene (1991), Mol. Cell. Biol., 11, 3960-3971.
[Ohmstede 1989] Ohmstede, C.A.; Jensen, K.F.; Sahyoun, N.E. Ca2+/calmodulin-dependent protein kinase enriched in cerebellar granule cells. Identification of a novel neuronal calmodulin-dependent protein kinase (1989), J. Biol. Chem., 264, 5866-5875.
[Ohmstede 1991] Ohmstede, C.A.; Bland, M.M.; Merrill, B.M.; Sahyoun, N. Relationship of genes encoding Ca2+/calmodulin-dependent protein kinase Gr and calspermin: a gene within a gene (1991), Proc. Natl. Acad. Sci. USA, 88, 5784-5788.
[Ono 1989] Ono, T.; Slaughter, G.R.; Cook, R.G.; Means, A.R. Molecular cloning sequence and distribution of rat calspermin, a high affinity calmodulin-binding protein (1989), J. Biol. Chem., 264, 2081-2087.
[Sun 1995] Sun, Z.; Means, R.L.; LeMagueresse, B.; Means, A.R. Organization and analysis of the complete rat calmodulin-dependent protein kinase IV gene (1995), J. Biol. Chem., 270, 29507-29514.
[Ohya 1991] Ohya, Y.; Kawasaki, H.; Suzuki, K.; Londesborough, J.; Anraku, Y. Two yeast genes encoding calmodulin-dependent protein kinases. Isolation, sequencing and bacterial expressions of CMK1 and CMK2 (1991), J. Biol. Chem., 266, 12784-12794.
[Pausch 1991] Pausch, M.H.; Kaim, D.; Kunisawa, R.; Admon, A.; Thorner, J. Multiple Ca2+/calmodulin-dependent protein kinase genes in a unicellular eukaryote (1991), EMBO J., 10, 1511-1522.
[Kornstein 1992] Kornstein, L.B.; Gaiso, M.L.; Hammell, R.L.; Bartelt, D.C. Cloning and sequence determination of a cDNA encoding Aspergillus nidulans calmodulin-dependent multifunctional protein kinase (1992), Gene, 113, 75-82.
[Rochlitz 2000] Rochlitz, H.; Voigt, A.; Lankat-Buttgereit, B.; Goke, B.; Heimberg, H.; Nauck, M.A.; Schiemann, U.; Schatz, H.; Pfeiffer, A.F. Cloning and quantitative determination of the human Ca2+/calmodulin-dependent protein kinase II (CaMK II) isoforms in human beta cells (2000), Diabetologia, 43, 465-473.
[Tombes 1997] Tombes, R.M.; Krystal, G.W. Identification of novel human tumor cell-specific CaMK-II variants (1997), Biochim. Biophys. Acta, 1355, 281-292.
[Wang 2000] Wang, P.; Wu, Y.L.; Zhou, T.H.; Sun, Y.; Pei, G. Identification of alternative splicing variants of the beta subunit of human Ca(2+)/calmodulin-dependent protein kinase II with different activities (2000), FEBS Lett., 475, 107-110.
[Dimitratos 1997] Dimitratos, S.D.; Woods, D.F.; Bryant, P.J. Camguk, Lin-2, and CASK: novel membrane-associated guanylate kinase homologs that also contain CaM kinase domains (1997), Mech. Dev., 63, 127-130.
[Martin 1996] Martin, J.R.; Ollo, R. A new Drosophila Ca2+/calmodulin-dependent protein kinase (Caki) is localized in the central nervous system and implicated in walking speed (1996), EMBO J., 15, 1865-1876.
[Davletova 2001] Davletova, S.; Meszaros, T.; Miskolczi, P.; Oberschall, A.; Torok, K.; Magyar, Z.; Dudits, D.; Deak, M. Auxin and heat shock activation of a novel member of the calmodulin like domain protein kinase gene family in cultured alfalfa cells (2001), J. Exp. Bot., 52, 215-221.
[Ikebe 1990] Ikebe, M.; Reardon, S.; Scott-Woo, G.C.; Zhou, Z.; Koda, Y. Purification and characterization of calmodulin-dependent multifunctional protein kinase from smooth muscle: isolation of caldesmon kinase (1990), Biochemistry, 29, 11242-11248.
[Nakamura 2005] Nakamura, A.; Hanyuda, Y.; Okagaki, T.; Takagi, T.; Kohama, K. A calmodulin-dependent protein kinase from lower eukaryote Physarum polycephalum (2005), Biochem. Biophys. Res. Commun., 328, 838-844.
[Yamauchi 2005] Yamauchi, T. Neuronal Ca2+/calmodulin-dependent protein kinase II - discovery, progress in a quarter of a century, and perspective: implication for learning and memory (2005), Biol. Pharm. Bull., 28, 1342-1354.
[Toscano 2005] Toscano, C.D.; O'Callaghan, J.P.; Guilarte, T.R. Calcium/calmodulin-dependent protein kinase II activity and expression are altered in the hippocampus of Pb2+-exposed rats (2005), Brain Res., 1044, 51-58.
[Rodriguez-Mora 2005a] Rodriguez-Mora, O.G.; LaHair, M.M.; McCubrey, J.A.; Franklin, R.A. Calcium/calmodulin-dependent kinase I and calcium/calmodulin-dependent kinase kinase participate in the control of cell cycle progression in MCF-7 human breast cancer cells (2005), Cancer Res., 65, 5408-5416.
[Zhang 2004] Zhang, T.; Brown, J.H. Role of Ca2+/calmodulin-dependent protein kinase II in cardiac hypertrophy and heart failure (2004), Cardiovasc. Res., 63, 476-486.
[Saneyoshi 2003] Saneyoshi, T.; Kume, S.; Mikoshiba, K. Calcium/calmodulin-dependent protein kinase I in Xenopus laevis (2003), Comp. Biochem. Physiol. B, 134B, 499-507.
[Rodriguez-Mora 2005b] Rodriguez-Mora, O.; LaHair, M.M.; Howe, C.J.; McCubrey, J.A.; Franklin, R.A. Calcium/calmodulin-dependent protein kinases as potential targets in cancer therapy (2005), Expert Opin. Ther. Targets, 9, 791-808.
[Ishikawa 2003] Ishikawa, Y.; Tokumitsu, H.; Inuzuka, H.; Murata-Hori, M.; Hosoya, H.; Kobayashi, R. Identification and characterization of novel components of a Ca2+/calmodulin-dependent protein kinase cascade in HeLa cells (2003), FEBS Lett., 550, 57-63.
[Song 2004] Song, T.; Hatano, N.; Horii, M.; Tokumitsu, H.; Yamaguchi, F.; Tokuda, M.; Watanabe, Y. Calcium/calmodulin-dependent protein kinase I inhibits neuronal nitric-oxide synthase activity through serine 741 phosphorylation (2004), FEBS Lett., 570, 133-137.
[Takemoto-Kimura 2003] Takemoto-Kimura, S.; Terai, H.; Takamoto, M.; Ohmae, S.; Kikumura, S.; Segi, E.; Arakawa, Y.; Furuyashiki, T.; Narumiya, S.; Bito, H. Molecular cloning and characterization of CLICK-III/CaMKIg, a novel membrane-anchored neuronal Ca2+/calmodulin-dependent protein kinase (CaMK) (2003), J. Biol. Chem., 278, 18597-18605.
[Schuh 2003] Schuh, K.; Uldrijan, S.; Gambaryan, S.; Roethlein, N.; Neyses, L. Interaction of the plasma membrane Ca2+ pump 4b/CI with the Ca2+/calmodulin-dependent membrane-associated kinase CASK (2003), J. Biol. Chem., 278, 9778-9783.
[Oh 2004] Oh, J.S.; Manzerra, P.; Kennedy, M.B. Regulation of the neuron-specific Ras GTPase-activating protein, synGAP, by Ca2+/calmodulin-dependent protein kinase II (2004), J. Biol. Chem., 279, 17980-17988.
[Christodoulou 2004] Christodoulou, J.; Malmendal, A.; Harper, J.F.; Chazin, W.J. Evidence for differing roles for each lobe of the calmodulin-like domain in a calcium-dependent protein kinase (2004), J. Biol. Chem., 279, 29092-29100.
[Anderson 2004] Anderson, K.A.; Noeldner, P.K.; Reece, K.; Wadzinski, B.E.; Means, A.R. Regulation and function of the calcium/calmodulin-dependent protein kinase IV/protein serine/threonine phosphatase 2A signaling complex (2004), J. Biol. Chem., 279, 31708-31716.
[Chow 2005] Chow, F.A.; Anderson, K.A.; Noeldner, P.K.; Means, A.R. The autonomous activity of calcium/calmodulin-dependent protein kinase IV is required for its role in transcription (2005), J. Biol. Chem., 280, 20530-20538.
[Valverde 2005] Valverde, R.H.; Tortelote, G.G.; Lemos, T.; Mintz, E.; Vieyra, A. Ca2+/calmodulin-dependent protein kinase II is an essential mediator in the coordinated regulation of electrocyte Ca2+-ATPase by calmodulin and protein kinase A (2005), J. Biol. Chem., 280, 30611-30618.
[D'Souza 2003] D'Souza, J.S.; Johri, M.M. Purification and characterization of a Ca2+-dependent/calmodulin-stimulated protein kinase from moss chloronema cells (2003), J. Biosci., 28, 223-233.
[Nishimura 2003] Nishimura, H.; Sakagami, H.; Uezu, A.; Fukunaga, K.; Watanabe, M.; Kondo, H. Cloning, characterization and expression of two alternatively splicing isoforms of Ca2+/calmodulin-dependent protein kinase Ig in the rat brain (2003), J. Neurochem., 85, 1216-1227.
[Yamagata 2004] Yamagata, Y.; Obata, K. Ca2+/calmodulin-dependent protein kinase II is reversibly autophosphorylated, inactivated and made sedimentable by acute neuronal excitation in rats in vivo (2004), J. Neurochem., 91, 745-754.
[Yamamoto 2005] Yamamoto, H.; Hiragami, Y.; Murayama, M.; Ishizuka, K.; Kawahara, M.; Takashima, A. Phosphorylation of tau at serine 416 by Ca2+/calmodulin-dependent protein kinase II in neuronal soma in brain (2005), J. Neurochem., 94, 1438-1447.
[BRENDA reference 666122] BRENDA reference 666122 
[Mehren 2004] Mehren, J.E.; Griffith, L.C. Calcium-independent calcium/calmodulin-dependent protein kinase II in the adult Drosophila CNS enhances the training of pheromonal cues (2004), J. Neurosci., 24, 10584-10593.
[Hudmon 2005] Hudmon, A.; Lebel, E.; Roy, H.; Sik, A.; Schulman, H.; Waxham, M.N.; De Koninck, P. A mechanism for Ca2+/calmodulin-dependent protein kinase II clustering at synaptic and nonsynaptic sites based on self-association (2005), J. Neurosci., 25, 6971-6983.
[Dhillon 2003] Dhillon, N.K.; Sharma, S.; Khuller, G.K. Biochemical characterization of Ca2+/calmodulin dependent protein kinase from Candida albicans (2003), Mol. Cell. Biochem., 252, 183-191.
[von Hertzen 2005] von Hertzen, L.S.; Giese, K.P. alpha-Isoform of Ca2+/calmodulin-dependent kinase II autophosphorylation is required for memory consolidation-specific transcription (2005), NeuroReport, 16, 1411-1414.
[Fang 2005] Fang, L.; Wu, J.; Zhang, X.; Lin, Q.; Willis, W.D. Calcium/calmodulin dependent protein kinase II regulates the phosphorylation of cyclic AMP-responsive element-binding protein of spinal cord in rats following noxious stimulation (2005), Neurosci. Lett., 374, 1-4.
[Ma 2004] Ma, L.; Liang, S.; Jones, R.L.; Lu, Y.T. Characterization of a novel calcium/calmodulin-dependent protein kinase from tobacco (2004), Plant Physiol., 135, 1280-1293.
[Xu 2004] Xu, G.Y.; Huang, L.Y. Ca2+/calmodulin-dependent protein kinase II potentiates ATP responses by promoting trafficking of P2X receptors (2004), Proc. Natl. Acad. Sci. USA, 101, 11868-11873.
[Ang 2007] Ang, E.S.; Zhang, P.; Steer, J.H.; Tan, J.W.; Yip, K.; Zheng, M.H.; Joyce, D.A.; Xu, J. Calcium/calmodulin-dependent kinase activity is required for efficient induction of osteoclast differentiation and bone resorption by receptor activator of nuclear factor kappa B ligand (RANKL) (2007), J. Cell. Physiol., 212, 787-795.
[Wagner 2006] Wagner, S.; Dybkova, N.; Rasenack, E.C.; Jacobshagen, C.; Fabritz, L.; Kirchhof, P.; Maier, S.K.; Zhang, T.; Hasenfuss, G.; Brown, J.H.; Bers, D.M.; Maier, L.S. Ca2+/calmodulin-dependent protein kinase II regulates cardiac Na+ channels (2006), J. Clin. Invest., 116, 3127-3138.
[Calderilla-Barbosa 2006] Calderilla-Barbosa, L.; Ortega, A.; Cisneros, B. Phosphorylation of dystrophin Dp71d by Ca2+/calmodulin-dependent protein kinase II modulates the Dp71d nuclear localization in PC12 cells (2006), J. Neurochem., 98, 713-722.
[Uboha 2007] Uboha, N.V.; Flajolet, M.; Nairn, A.C.; Picciotto, M.R. A calcium- and calmodulin-dependent kinase Ialpha/microtubule affinity regulating kinase 2 signaling cascade mediates calcium-dependent neurite outgrowth (2007), J. Neurosci., 27, 4413-4423.
[Ishiguro 2006] Ishiguro, K.; Green, T.; Rapley, J.; Wachtel, H.; Giallourakis, C.; Landry, A.; Cao, Z.; Lu, N.; Takafumi, A.; Goto, H.; Daly, M.J.; Xavier, R.J. Ca2+/calmodulin-dependent protein kinase II is a modulator of CARMA1-mediated NF-kappaB activation (2006), Mol. Cell. Biol., 26, 5497-5508.
[Solomon 2006] Solomon, P.S.; Rybak, K.; Trengove, R.D.; Oliver, R.P. Investigating the role of calcium/calmodulin-dependent protein kinases in Stagonospora nodorum (2006), Mol. Microbiol., 62, 367-381.
[Said 2008] Said, M.; Becerra, R.; Palomeque, J.; Rinaldi, G.; Kaetzel, M.A.; Diaz-Sylvester, P.L.; Copello, J.A.; Dedman, J.R.; Mundina-Weilenmann, C.; Vittone, L.; Mattiazzi, A. Increased intracellular Ca2+ and SR Ca2+ load contribute to arrhythmias after acidosis in rat heart. Role of Ca2+/calmodulin-dependent protein kinase II (2008), Am. J. Physiol. Heart Circ. Physiol., 295, H1669-H1683.
[Gangopadhyay 2008] Gangopadhyay, S.S.; Gallant, C.; Sundberg, E.J.; Lane, W.S.; Morgan, K.G. Regulation of Ca2+/calmodulin kinase II by a small C-terminal domain phosphatase (2008), Biochem. J., 412, 507-516.
[Ishida 2008] Ishida, A.; Sueyoshi, N.; Shigeri, Y.; Kameshita, I. Negative regulation of multifunctional Ca2+/calmodulin-dependent protein kinases: physiological and pharmacological significance of protein phosphatases (2008), Br. J. Pharmacol., 154, 729-740.
[Si 2008] Si, J.; Collins, S.J. Activated Ca2+/calmodulin-dependent protein kinase IIgamma is a critical regulator of myeloid leukemia cell proliferation (2008), Cancer Res., 68, 3733-3742.
[Yousif 2008] Yousif, M.H.; Akhtar, S.; Walther, T.; Benter, I.F. Role of Ca2+/calmodulin-dependent protein kinase II in development of vascular dysfunction in diabetic rats with hypertension (2008), Cell Biochem. Funct., 26, 256-263.
[Grant 2008] Grant, P.A.; Best, S.L.; Sanmugalingam, N.; Alessio, R.; Jama, A.M.; Toeroek, K. A two-state model for Ca2+/CaM-dependent protein kinase II (alphaCaMKII) in response to persistent Ca2+ stimulation in hippocampal neurons (2008), Cell Calcium, 44, 465-478.
[Bossuyt 2008] Bossuyt, J.; Helmstadter, K.; Wu, X.; Clements-Jewery, H.; Haworth, R.S.; Avkiran, M.; Martin, J.L.; Pogwizd, S.M.; Bers, D.M. Ca2+/calmodulin-dependent protein kinase IIdelta and protein kinase D overexpression reinforce the histone deacetylase 5 redistribution in heart failure (2008), Circ. Res., 102, 695-702.
[Taschner 2008] Taschner, M.J.; Rafigh, M.; Lampert, F.; Schnaiter, S.; Hartmann, C. Ca2+/calmodulin-dependent kinase II signaling causes skeletal overgrowth and premature chondrocyte maturation (2008), Dev. Biol., 317, 132-146.
[Wang 2008b] Wang, Y.; Tandan, S.; Cheng, J.; Yang, C.; Nguyen, L.; Sugianto, J.; Johnstone, J.L.; Sun, Y.; Hill, J.A. Ca2+/calmodulin-dependent protein kinase II-dependent remodeling of Ca2+ current in pressure overload heart failure (2008), J. Biol. Chem., 283, 25524-25532.
[Perez-Garcia 2008] Perez-Garcia, M.J.; Gou-Fabregas, M.; de Pablo, Y.; Llovera, M.; Comella, J.X.; Soler, R.M. Neuroprotection by neurotrophic factors and membrane depolarization is regulated by calmodulin kinase IV (2008), J. Biol. Chem., 283, 4133-4144.
[Suzuki 2008] Suzuki, T.; Du, F.; Tian, Q.B.; Zhang, J.; Endo, S. Ca2+/calmodulin-dependent protein kinase IIalpha clusters are associated with stable lipid rafts and their formation traps PSD-95 (2008), J. Neurochem., 104, 596-610.
[Lo Iacono 2008] Lo Iacono, L.; Gross, C. Alpha-Ca2+/calmodulin-dependent protein kinase II contributes to the developmental programming of anxiety in serotonin receptor 1A knock-out mice (2008), J. Neurosci., 28, 6250-6257.
[Houston 2008] Houston, C.M.; Hosie, A.M.; Smart, T.G. Distinct regulation of beta2 and beta3 subunit-containing cerebellar synaptic GABAA receptors by calcium/calmodulin-dependent protein kinase II (2008), J. Neurosci., 28, 7574-7584.
[Saneyoshi 2008] Saneyoshi, T.; Wayman, G.; Fortin, D.; Davare, M.; Hoshi, N.; Nozaki, N.; Natsume, T.; Soderling, T.R. Activity-dependent synaptogenesis: regulation by a CaM-kinase kinase/CaM-kinase I/betaPIX signaling complex (2008), Neuron, 57, 94-107.
[Skibinska-Kijek 2008] Skibinska-Kijek, A.; Radwanska, A.; Kossut, M. Alpha calcium/calmodulin dependent protein kinase II in learning-dependent plasticity of mouse somatosensory cortex (2008), Neuroscience, 151, 750-757.
[Deguchi 2008] Deguchi, A.; Hata, M.; Uhara, T.; Yamauchi, T. Domain structure responsible for the different properties between alpha and beta Ca2+/calmodulin-dependent protein kinase II analyzed by their chimera enzymes (2008), Brain Res., 1238, 1-11.
[Aiba 2010] Aiba, T.; Hesketh, G.G.; Liu, T.; Carlisle, R.; Villa-Abrille, M.C.; ORourke, B.; Akar, F.G.; Tomaselli, G.F. Na+ channel regulation by Ca2+/calmodulin and Ca2+/calmodulin-dependent protein kinase II in guinea-pig ventricular myocytes (2010), Cardiovasc. Res., 85, 454-463.
[Monteiro 2008] Monteiro, P.; Gilot, D.; Langouet, S.; Fardel, O. Activation of the aryl hydrocarbon receptor by the calcium/calmodulin-dependent protein kinase kinase inhibitor 7-oxo-7H-benzimidazo[2,1-a]benz[de]isoquinoline-3-carboxylic acid (STO-609) (2008), Drug Metab. Dispos., 36, 2556-2563.
[Luo 2008] Luo, F.; Yang, C.; Chen, Y.; Shukla, P.; Tang, L.; Wang, L.X.; Wang, Z.J. Reversal of chronic inflammatory pain by acute inhibition of Ca2+/calmodulin-dependent protein kinase II (2008), J. Pharmacol. Exp. Ther., 325, 267-275.
[Chen 2009] Chen, Y.; Luo, F.; Yang, C.; Kirkmire, C.M.; Wang, Z.J. Acute inhibition of Ca2+/calmodulin-dependent protein kinase II reverses experimental neuropathic pain in mice (2009), J. Pharmacol. Exp. Ther., 330, 650-659.
[Matsumoto 2008b] Matsumoto, S.; Murozono, M.; Nagaoka, D.; Matsuoka, S.; Takeda, A.; Narita, H.; Watanabe, S.; Isshiki, A.; Watanabe, Y. Isoflurane inhibits protein kinase Cgamma and calcium/calmodulin dependent protein kinase ii-alpha translocation to synaptic membranes in ischemic mice brains (2008), Neurochem. Res., 33, 2302-2309.
[Perrino 2011] Perrino, B.A. Regulation of gastrointestinal motility by Ca2+/calmodulin-stimulated protein kinase II (2011), Arch. Biochem. Biophys., 510, 174-181.
[Hoffman 2013] Hoffman, L.; Farley, M.M.; Waxham, M.N. Calcium-calmodulin-dependent protein kinase II isoforms differentially impact the dynamics and structure of the actin cytoskeleton (2013), Biochemistry, 52, 1198-1207.
[Nimura 2010] Nimura, T.; Sugiyama, Y.; Sueyoshi, N.; Shigeri, Y.; Ishida, A.; Kameshita, I. A minimum size homologue of Ca2+/calmodulin-dependent protein kinase IV naturally occurring in zebrafish (2010), J. Biochem., 147, 857-865.
[Kukimoto-Niino 2011] Kukimoto-Niino, M.; Yoshikawa, S.; Takagi, T.; Ohsawa, N.; Tomabechi, Y.; Terada, T.; Shirouzu, M.; Suzuki, A.; Lee, S.; Yamauchi, T.; Okada-Iwabu, M.; Iwabu, M.; Kadowaki, T.; Minokoshi, Y.; Yokoyama, S. Crystal structure of the Ca2+/calmodulin-dependent protein kinase kinase in complex with the inhibitor STO-609 (2011), J. Biol. Chem., 286, 22570-22579.
[Ashpole 2012] Ashpole, N.M.; Herren, A.W.; Ginsburg, K.S.; Brogan, J.D.; Johnson, D.E.; Cummins, T.R.; Bers, D.M.; Hudmon, A. Ca2+/calmodulin-dependent protein kinase II (CaMKII) regulates cardiac sodium channel NaV1.5 gating by multiple phosphorylation sites (2012), J. Biol. Chem., 287, 19856-19869.
[Kumar 2014] Kumar, R.; Tamuli, R. Calcium/calmodulin-dependent kinases are involved in growth, thermotolerance, oxidative stress survival, and fertility in Neurospora crassa (2014), Arch. Microbiol., 196, 295-305.
[Naz 2016a] Naz, H.; Shahbaaz, M.; Bisetty, K.; Islam, A.; Ahmad, F.; Hassan, M.I. Effect of pH on the structure, function, and stability of human calcium/calmodulin-dependent protein kinase IV: combined spectroscopic and MD simulation studies (2016), Biochem. Cell Biol., 94, 221-228.
[Naz 2016b] Naz, H.; Jameel, E.; Hoda, N.; Shandilya, A.; Khan, P.; Islam, A.; Ahmad, F.; Jayaram, B.; Hassan, M.I. Structure guided design of potential inhibitors of human calcium-calmodulin dependent protein kinase IV containing pyrimidine scaffold (2016), Bioorg. Med. Chem. Lett., 26, 782-788.
[Medvedev 2014] Medvedev, S.; Stein, P.; Schultz, R.M. Specificity of calcium/calmodulin-dependent protein kinases in mouse egg activation (2014), Cell Cycle, 13, 1482-1488.
[Fischer 2013] Fischer, T.H.; Herting, J.; Tirilomis, T.; Renner, A.; Neef, S.; Toischer, K.; Ellenberger, D.; Foerster, A.; Schmitto, J.D.; Gummert, J.; Schoendube, F.A.; Hasenfuss, G.; Maier, L.S.; Sossalla, S. Ca2+/calmodulin-dependent protein kinase II and protein kinase A differentially regulate sarcoplasmic reticulum Ca2+ leak in human cardiac pathology (2013), Circulation, 128, 970-981.
[Magupalli 2013] Magupalli, V.; Mochida, S.; Yan, J.; Jiang, X.; Westenbroek, R.; Nairn, A.; Scheuer, T.; Catterall, W. Ca2+-independent activation of Ca2+/Calmodulin-dependent protein kinase II bound to the C-terminal domain of CaV2.1 calcium channels (2013), J. Biol. Chem., 288, 4637-4648.
[Coultrap 2014] Coultrap, S.J.; Bayer, K.U. Nitric oxide induces Ca2+-independent activity of the Ca2+/calmodulin-dependent protein kinase II (CaMKII) (2014), J. Biol. Chem., 289, 19458-19465.
[Gentzel 2015] Gentzel, M.; Schille, C.; Rauschenberger, V.; Schambony, A. Distinct functionality of dishevelled isoforms on Ca2+/calmodulin-dependent protein kinase 2 (CamKII) in Xenopus gastrulation (2015), Mol. Biol. Cell, 26, 966-977.
[Miller 2013] Miller, J.B.; Pratap, A.; Miyahara, A.; Zhou, L.; Bornemann, S.; Morris, R.J.; Oldroyd, G.E. Calcium/calmodulin-dependent protein kinase is negatively and positively regulated by calcium, providing a mechanism for decoding calcium responses during symbiosis signaling (2013), Plant Cell, 25, 5053-5066.
[Rong 2019] Rong, J.; Pool, B.; Zhu, M.; Munro, J.; Cornish, J.; McCarthy, G.M.; Dalbeth, N.; Poulsen, R. Basic calcium phosphate crystals induce osteoarthritis-associated changes in phenotype markers in primary human chondrocytes by a calcium/calmodulin kinase 2-dependent mechanism (2019), Calcif. Tissue Int., 104, 331-343 .
[Yavuz 2020] Yavuz, M.; Ayd?n, B.; Carcak, N.; Akman, O.e.; Raci Yananli, H.; Onat, F. Atipamezole, a specific alpha2A antagonist, suppresses spike-and-wave discharges and alters Ca2+ /calmodulin-dependent protein kinase II in the thalamus of genetic absence epilepsy rats (2020), Epilepsia, 61, 2825-2835 .
[Wang 2018] Wang, W.; Zhang, H.; Wei, X.; Yang, L.; Yang, B.; Zhang, L.; Li, J.; Jiang, Y. Functional characterization of calcium-dependent protein kinase (CPK) 2 gene from oilseed rape (Brassica napus L.) in regulating reactive oxygen species signaling and cell death control (2018), Gene, 651, 49-56 .
[Wang 2019] Wang, W.X.; Lai, F.X.; Wan, P.J.; Fu, Q.; Zhu, T.H. Molecular characterization of Ca2+/calmodulin-dependent protein kinase II isoforms in three rice planthoppers - Nilaparvata lugens, Laodelphax striatellus, and Sogatella furcifera (2019), Int. J. Mol. Sci., 20, 3014 .
[Gocher 2017] Gocher, A.; Azabdaftari, G.; Euscher, L.; Dai, S.; Karacosta, L.; Franke, T.; Edelman, A. Akt activation by Ca2+/calmodulin-dependent protein kinase kinase 2 (CaMKK2) in ovarian cancer cells (2017), J. Biol. Chem., 292, 14188-14204 .
[Hoda 2016] Hoda, N.; Naz, H.; Jameel, E.; Shandilya, A.; Dey, S.; Hassan, M.; Ahmad, F.; Jayaram, B. Curcumin specifically binds to the human calcium-calmodulin-dependent protein kinase IV Fluorescence and molecular dynamics simulation studies (2016), J. Biomol. Struct. Dyn., 34, 572-584 .